# phosphatidylcholine:diacylglycerol cholinephosphotransferase
KEGG ortholog K28530
Symbol: ROD1
EC: 2.7.8.-

[Genes in model organisms]
  Arabidopsis thaliana (thale cress): ROD1, AT3G15830
  Oryza sativa japonica (Japanese rice): 4341482
